MNXR102482: Penicillin acylase

Reaction: 6-aminopenicillanate + formate = a penicillin + H2O
Not balanced or not checked.

The same reaction in each source database:
- BiGG PENCAC (Penicillin acylase): Formate + 6 Aminopenicillanate C8H13N2O3S = H+ + H2O H2O + Penicillin C9H11N2O4S
